Organism: Bacillus subtilis 168
Source: SubtiWiki

Genes in order:
1. rbgA (BSU_16050): GTPase
2. rnhB (BSU_16060): RNase HII
3. ylqG (BSU_16070): unknown
4. ylqH (BSU_16080): unknown

Operon: rbgA to ylqH operon
